# CaM kinase-like vesicle-associated
KEGG ortholog K08812
Symbol: CAMKV
EC: 2.7.11.-

## Functional classification
  KEGG Orthology (KO) > Brite Hierarchies > Protein families: metabolism > Protein kinases
  Protein kinases > Serine/threonine kinases: CAMK group > CAMK1 family [OT]

## Genes in model organisms
  Homo sapiens (human): CAMKV
  Mus musculus (house mouse): Camkv
  Rattus norvegicus (rat): Camkv
  Danio rerio (zebrafish): camkvb, camkva

## References
  Liang Z et al. The pseudokinase CaMKv is required for the activity-dependent maintenance of dendritic spines. Nat Commun 7:13282 (2016) doi:10.1038/ncomms13282
